Organism: Homo sapiens

Regulation collected from pathway and interaction resources:
PITX1 (Pituitary homeobox 1) induces transcription of [this gene product] [ExTRI, GEREDB, TRRUST, DoRothEA confidence D; PMID 16989801, 20598276, 23201014]
Binding partners, no direction known: TENT5A [HPRD, SPIKE; PMID 15231748, 16713569]

Intercellular roles and location: intracellular

Target: TBX4
Identifier: P57082
Protein name: T-box transcription factor TBX4